# apremilast
Type: synthetic organic, approved drug

Targets:
1. phosphodiesterase 4A [PDE4A] (inhibitor, inhibition, selective; pIC50 7.8; human; PMID 24882690)
2. phosphodiesterase 4B [PDE4B] (inhibitor, inhibition, selective; pIC50 7.4-7.6; human; PMID 24882690)
3. phosphodiesterase 4C [PDE4C] (inhibitor, inhibition, selective; pIC50 6.9; human; PMID 24882690)
4. phosphodiesterase 4D [PDE4D] (inhibitor, inhibition, selective; pIC50 7.5; human; PMID 24882690)